insecticidal crystal protein, Bacillus Thuringiensis
Alabama argillacea, Comparative Toxicogenomics Database, MeSH C030956

Effects on cell and tissue processes:
- insecticidal crystal protein, Bacillus Thuringiensis results in increased defense response to insect (PMID 26925624)
